4-cumylphenol
Danio rerio, Comparative Toxicogenomics Database, MeSH C516284

Interactions in context:
- 4-cumylphenol inhibits the reaction [[6-fluorotestosterone co-treated with Norgestrel] binds to and results in increased activity of AR protein] (PMID 33049310)
- 4-cumylphenol binds to and results in increased activity of ESR1 protein (PMID 33049310)
- 4-cumylphenol binds to and results in increased activity of ESR2B protein (PMID 33049310)
- 4-cumylphenol binds to and results in increased activity of THRB protein (PMID 33049310)

Effects on cell and tissue processes:
- 4-cumylphenol affects embryo development, in Embryo, Nonmammalian (PMID 36805134)
- [4-cumylphenol affects embryo development] which affects embryonic body morphogenesis, in Embryo, Nonmammalian, Body Regions (PMID 36805134)
- 4-cumylphenol affects embryonic body morphogenesis, in Embryo, Nonmammalian, Body Regions (PMID 36805134)
- 4-cumylphenol affects heart development, in Embryo, Nonmammalian, Heart (PMID 36805134)
- 4-cumylphenol affects social behavior, in Embryo, Nonmammalian (PMID 36805134)
